Compound: Methyclothiazide
KEGG compound C07765

[Properties]
* Formula: C9H11Cl2N3O4S2
* Exact mass: 358.9568
* Mol weight: 360.24

[Comment]
* Same as: D00656

[Cross-references]
* CAS: 135-07-9
* PubChem: 9967
* ChEBI: 6847
* J-GLOBAL: J5.603K
